Reaction: NADH + H+ + 16-Ketoestrone <-> NAD+ + 16-Hydroxyestrone (SABIO-RK)

Rattus norvegicus: 3(or 17)beta-hydroxysteroid dehydrogenase (EC 1.1.1.51), Akr1c12 (Q2MHD9). Source: Molecular cloning of a novel type of rat cytoplasmic 17beta-hydroxysteroid dehydrogenase distinct from the type 5 isozyme (PMID 16788056).
  - H+ + NADH + 16-Ketoestrone => 16-Hydroxyestrone + NAD+; tissue liver; rate law Michaelis-Menten; recombinant; pH 7.4, 25 °C; Km(16-Ketoestrone) 4e-07 M, concentration(NADH) 0.0001 M, kcat/Km(16-Ketoestrone) 4.717e+06 M^-1 s^-1, kcat 1.883 s^-1